TCF21 (transcription factor 21)
Homo sapiens, CollecTRI2

Regulator class: DNA-binding transcription factor
Content: signed links from curated resources and from text mining of abstracts (ExTRI2); counts in brackets are statements of an increase or a decrease

Activated targets (30):
- ADGRA2 (adhesion G protein-coupled receptor A2): ExTRI2; PMID 37115600
- AHR (aryl hydrocarbon receptor): ExTRI2; PMID 28481916
- BMP2 (bone morphogenetic protein 2): ExTRI2; PMID 36997664
- CCN2 (cellular communication network factor 2): NTNU Curated (2 up, 0 down); PMID 17551956
- CDH1 (cadherin 1): ExTRI2; PMID 32525231, 29080283
- CNN1 (calponin 1): NTNU Curated; PMID 17551956
- CXCL12 (C-X-C motif chemokine ligand 12): ExTRI2; PMID 29606873
- CYP1A1 (cytochrome P450 family 1 subfamily A member 1): ExTRI2; PMID 28481916
- ESR2 (estrogen receptor 2): ExTRI2 (3 up, 0 down); PMID 30018006, 33693540
- IL10 (interleukin 10): ExTRI2; PMID 24707934
- IL1A (interleukin 1 alpha): ExTRI2; PMID 28481916
- IL1B (interleukin 1 beta): ExTRI2; PMID 36997664
- IL6 (interleukin 6): ExTRI2 (4 up, 0 down); PMID 29540474, 36997664
- KISS1 (KiSS-1 metastasis suppressor): ExTRI2, NTNU Curated (8 up, 2 down); PMID 21771727, 26873190, 31071528, 26146055, 23206776, 29909422, 35201460
- MIR126 (microRNA 126): ExTRI2 (2 up, 0 down); PMID 24707934, 36174747
- MMP1 (matrix metallopeptidase 1): ExTRI2; PMID 28481916
- MMP8 (matrix metallopeptidase 8): ExTRI2; PMID 7207456
- MYF5 (myogenic factor 5): ExTRI2; PMID 22318627
- MYOD1 (myogenic differentiation 1): ExTRI2; PMID 22318627
- NR5A2 (nuclear receptor subfamily 5 group A member 2): ExTRI2; PMID 7207456, 26421305
- NUP62 (nucleoporin 62): ExTRI2; PMID 29086202
- PLN (phospholamban): ExTRI2; PMID 37165086
- POSTN (periostin): ExTRI2 (2 up, 0 down); PMID 31610174
- RUNX2 (RUNX family transcription factor 2): ExTRI2; PMID 36997664
- S1PR3 (sphingosine-1-phosphate receptor 3): ExTRI2; PMID 37115600
- STAT3 (signal transducer and activator of transcription 3): ExTRI2; PMID 36997664
- TGFBR2 (transforming growth factor beta receptor 2): ExTRI2; PMID 33817801
- TJP1 (tight junction protein 1): ExTRI2; PMID 36943591
- TP53 (tumor protein p53): ExTRI2; PMID 26146055
- WNT11 (Wnt family member 11): ExTRI2 (2 up, 0 down); PMID 30377232

Repressed targets (35):
- ABCA1 (ATP binding cassette subfamily A member 1): ExTRI2 (1 up, 1 down); PMID 31662443
- ACTA1 (actin alpha 1, skeletal muscle): ExTRI2; PMID 37785039
- ACTA2 (actin alpha 2, smooth muscle): ExTRI2, NTNU Curated (1 up, 1 down); PMID 17551956, 36943591
- AKT1 (AKT serine/threonine kinase 1): ExTRI2 (0 up, 2 down); PMID 30296564, 38153664
- AR (androgen receptor): NTNU Curated (0 up, 2 down); PMID 15919722
- BCL2L1 (BCL2 like 1): ExTRI2; PMID 30296564
- BECN1 (beclin 1): ExTRI2 (0 up, 2 down); PMID 29086202
- CACNA1B (calcium voltage-gated channel subunit alpha1 B): ExTRI2 (0 up, 2 down); PMID 35603952
- CDKN1A (cyclin dependent kinase inhibitor 1A): ExTRI2, GOA, GEREDB (0 up, 4 down); PMID 12493738
- CDKN3 (cyclin dependent kinase inhibitor 3): ExTRI2; PMID 12493738
- CKM (creatine kinase, M-type): NTNU Curated; PMID 12493738
- CYBB (cytochrome b-245 beta chain): ExTRI2; PMID 36174747
- DLK1 (delta like non-canonical Notch ligand 1): ExTRI2; PMID 36857185
- ESR1 (estrogen receptor 1): ExTRI2 (1 up, 2 down); PMID 27028856
- FN1 (fibronectin 1): ExTRI2, NTNU Curated (1 up, 1 down); PMID 17551956, 36943591
- IGHMBP2 (immunoglobulin mu DNA binding protein 2): ExTRI2; PMID 36997664
- KDR (kinase insert domain receptor): ExTRI2 (1 up, 1 down); PMID 29606873, 30955268
- LIN28B (lin-28 RNA binding posttranscriptional regulator B): ExTRI2; PMID 34424910
- MAP1LC3A (microtubule associated protein 1 light chain 3 alpha): ExTRI2; PMID 29086202
- MMP10 (matrix metallopeptidase 10): ExTRI2 (0 up, 2 down); PMID 28476165
- MMP2 (matrix metallopeptidase 2): ExTRI2 (2 up, 3 down); PMID 28476165, 29540474, 7207456
- MMP9 (matrix metallopeptidase 9): ExTRI2 (1 up, 3 down); PMID 30018006, 30955268, 7207456, 26146055
- MYOCD (myocardin): ExTRI2; PMID 31815603
- NR0B2 (nuclear receptor subfamily 0 group B member 2): ExTRI2 (1 up, 1 down); PMID 26421305, 7207456
- NR5A1 (nuclear receptor subfamily 5 group A member 1): ExTRI2, GOA, GEREDB (2 up, 10 down); PMID 11287187, 15289436, 28658440, 24131628, 7207456, 30018006, 29520253, 33693540 and 2 more
- RXFP2 (relaxin family peptide receptor 2): ExTRI2, GEREDB, NTNU Curated; PMID 19416211
- SF1 (splicing factor 1): ExTRI2, NTNU Curated (2 up, 9 down); PMID 23313103, 11287187, 26421867, 28658440, 30018006, 7207456, 35603952, 29520253 and 1 more
- SMAD3 (SMAD family member 3): ExTRI2; PMID 31014396, 30307970
- SNAI1 (snail family transcriptional repressor 1): ExTRI2; PMID 29080283
- SRF (serum response factor): ExTRI2; PMID 31815603
- STAR (steroidogenic acute regulatory protein): ExTRI2, NTNU Curated (0 up, 3 down); PMID 23313103, 26421867
- TAGLN (transgelin): ExTRI2, NTNU Curated (1 up, 1 down); PMID 17551956, 36997664
- TXNRD1 (thioredoxin reductase 1): ExTRI2; PMID 31430859
- VEGFA (vascular endothelial growth factor A): ExTRI2; PMID 30955268, 30920845
- VIM (vimentin): ExTRI2 (0 up, 2 down); PMID 36943591, 29080283

Targets with no sign in the literature, given a positive sign by the database's default rules (22):
- TFF1 (trefoil factor 1): ExTRI2; PMID 27028856
- CDKN2B (cyclin dependent kinase inhibitor 2B): ExTRI2; PMID 31014396
- HNRNPA1 (heterogeneous nuclear ribonucleoprotein A1): ExTRI2; PMID 37268177
- PLAUR (plasminogen activator, urokinase receptor): ExTRI2; PMID 33627177
- MMP13 (matrix metallopeptidase 13): ExTRI2; PMID 29540474
- SNAI2 (snail family transcriptional repressor 2): ExTRI2; PMID 31241128
- ABCB4 (ATP binding cassette subfamily B member 4): ExTRI2; PMID 34234633
- MIR10A (microRNA 10a): ExTRI2; PMID 34424910
- NOTCH2 (notch receptor 2): ExTRI2; PMID 33627177
- GPR34 (G protein-coupled receptor 34): ExTRI2; PMID 37115600
- COL4A1 (collagen type IV alpha 1 chain): ExTRI2; PMID 29540474
- USF2 (upstream transcription factor 2, c-fos interacting): ExTRI2; PMID 30018006
- CD163 (CD163 molecule): ExTRI2; PMID 33627177
- BHLHA15 (basic helix-loop-helix family member a15): ExTRI2; PMID 23034159
- CCND1 (cyclin D1): ExTRI2; PMID 30018006
- CASP3 (caspase 3): ExTRI2; PMID 30296564
- ENG (endoglin): ExTRI2; PMID 33627177
- SCX (scleraxis bHLH transcription factor): ExTRI2; PMID 23034159
- IL6R (interleukin 6 receptor): ExTRI2; PMID 33627177
- ICAM1 (intercellular adhesion molecule 1): ExTRI2; PMID 33627177
- CSF1R (colony stimulating factor 1 receptor): ExTRI2; PMID 33627177
- TIMP1 (TIMP metallopeptidase inhibitor 1): ExTRI2; PMID 29540474
